Insecticides
Culex pipiens, Comparative Toxicogenomics Database, MeSH D007306

Interactions in context:
- ACHE protein results in decreased susceptibility to Insecticides (PMID 7514668)
